Palustradiene (cpd08679) in ModelSEED biochemistry

formula C20H32, charge 0, mass 272.0; SMILES CC(C)C1=CC2=C(CC1)[C@@]1(C)CCCC(C)(C)[C@@H]1CC2; InChIKey KEQXEEMBFONZBL-AZUAARDMSA-N

KEGG C11881; MetaCyc CPD-8697

Formed in:
- Copalyl diphosphate => PPi + Palustradiene (rxn04178, EC 4.2.3.-, 4.2.3.32)
- Copalyl diphosphate => PPi + Palustradiene (rxn39685)
Consumed in:
- Palustradiene => Palustradienol (rxn15973, EC 1.14.13.-)
- NADPH + O2 + H+ + Palustradiene => H2O + NADP + Palustradienol (rxn24980, EC 1.14.13.-)